An enzyme

Reaction:
  Hydrolysis of alpha-D-Galp-(1->3)-L-Araf disaccharides from non-reducing terminals in branches of type II arabinogalactan attached to proteins.

The enzyme described above: arabinogalactan exo alpha-(1,3)-alpha-D-galactosyl-(1->3)-L-arabinofuranosidase (non-reducing end)
EC 3.2.1.215
Class: Hydrolases > Glycosylases > Glycosidases, i.e. enzymes that hydrolyse O- and S-glycosyl compounds
Systematic name: type II arabinogalactan exo alpha-(1,3)-[alpha-D-galactosyl-(1->3)-L-arabinofuranose] hydrolase (non-reducing end)
Also called: 3-O-alpha-D-galactosyl-alpha-L-arabinofuranosidase

Comment:
  The enzyme, characterized from the bacterium Bifidobacterium longum, specifically hydrolyses alpha-D-Galp-(1->3)-L-Araf disaccharides from the non-reducing terminal of arabinogalactan using an exo mode of action. It is particularly active with gum arabic arabinogalactan, a type II arabinogalactan produced by acacia trees. The enzyme can also hydrolyse beta-L-Arap-(1->3)-L-Araf disaccharides, but this activity is significantly lower.

Orthologs:
  3-O-alpha-D-galactosyl-alpha-L-arabinofuranosidase (K25603)

History:
  EC 3.2.1.215 created 2021

References:
  Sasaki Y et al. Novel 3-O-alpha-d-Galactosyl-alpha-l-Arabinofuranosidase for the Assimilation of Gum Arabic Arabinogalactan Protein in Bifidobacterium longum subsp. longum. Appl Environ Microbiol 87:e02690-20 (2021) PMID:33674431
